valyl-prolyl-aspartyl-prolyl-arginine
Mus musculus, Comparative Toxicogenomics Database, MeSH C107385

Interactions in context:
- valyl-prolyl-aspartyl-prolyl-arginine inhibits the reaction [Morphine results in increased activity of OPRM1 protein] (PMID 11272841)
